Neutrophil immunometabolism in cystic fibrosis
Cystic Fibrosis Lung Disease and Immunometabolism. Targeting the NLRP3 Inflammasome. André M. Cantin. Am J Respir Crit Care Med. 2019 Dec 1;200(11):1335-1337. PMC6884041, Figure 1

Neutrophil immunometabolism in cystic fibrosis. On exposure to LPS in the cystic fibrosis airway, the neutrophil increases its cytoplasmic levels of the M2 isoform of PKM2 (pyruvate kinase) and pro–IL-1β. Simultaneously, the NLRP3 inflammasome is activated through several mechanisms. PKM2 in association with PHD3 (prolyl hydroxylase-3) is stabilized and in conjunction with the coactivator P300 facilitates HIF1 (hypoxia inducible factor-1)–dependent transcription that further increases the synthesis of pro–IL-1β, PKM2, and HIF1, while reprogramming mitochondria to deviate glucose from the tricarboxylic acid cycle (TCA) to the glycolytic pathway. Increased glycolysis results in production of lactate, acidification of the cytoplasm, and accumulation of succinate, which helps stabilize the HIF1 complex. Mitochondria release reactive oxygen species (ROS) that further activate the NLRP3 inflammasome, which converts pro–IL-1β to active IL-1β through caspase-1–mediated cleavage. DAMP = damage-associated molecular patterns; NF-κB = nuclear factor-κB; PAMP = pathogen-associated molecular patterns; PPARγ = peroxisome proliferator-activated receptor-γ; TLR = toll-like receptors.

Possible Homo sapiens genes, matched automatically to the figure's text: TLR2, SP1, NLRP3, IL1B
